Pathway: tRNA-queuosine biosynthesis
Organism: Rhizorhabdus wittichii (strain DSM 6014 / CCUG 31198 / JCM 15750 / NBRC 105917 / EY 4224 / RW1) (Sphingomonas wittichii)

Class: tRNA modification

Member: S-adenosylmethionine:tRNA ribosyltransferase-isomerase, gene queA (Swit_0025), UniProt A5V282, EC 2.4.99.17
  7-aminomethyl-7-carbaguanosine(34) in tRNA + S-adenosyl-L-methionine = epoxyqueuosine(34) in tRNA + adenine + L-methionine + 2 H(+) [RHEA:32155]
  Location: Cytoplasm
  Function: Transfers and isomerizes the ribose moiety from AdoMet to the 7-aminomethyl group of 7-deazaguanine (preQ1-tRNA) to give epoxyqueuosine (oQ-tRNA).
  Evidence for the pathway: by sequence model
